# MGD1 (Monogalactosyldiacylglycerol synthase 1, chloroplastic, O81770), Arabidopsis thaliana

Lipid metabolism enzyme curated in SwissLipids (SLP:000001440). Curated reactions: 3.

- 1,2-di-(9Z,12Z-octadecadienoyl)-sn-glycerol + UDP-alpha-D-galactose => UDP + 1,2-di-(9Z,12Z-octadecadienoyl)-3-beta-D-galactosyl-sn-glycerol + H+ [RHEA:48493]
- UDP-alpha-D-galactose + 1-(9Z-octadecenoyl)-2-hexadecanoyl-sn-glycerol => UDP + 1-(9Z-octadecenoyl)-2-hexadecanoyl-3-beta-D-galactosyl-sn-glycerol + H+ [RHEA:48497]
- 1,2-di-(9Z-octadecenoyl)-sn-glycerol + UDP-alpha-D-galactose => 1,2-di-(9Z-octadecenoyl)-3-beta-D-galactosyl-sn-glycerol + UDP + H+ [RHEA:48481]